Physiological factors affecting transcription of genes involved in the flavonoid biosynthetic pathway in different rice varieties
Physiological factors affecting transcription of genes involved in the flavonoid biosynthetic pathway in different rice varieties. Xiaoqiong Chen, et al. Plant Signal Behav. 2013 Dec;8(12):e27555. PMC4091216, F1

Figure 1. Synthetic process of flavonoid. CHS, chalcone synthase; CHI, chalcone isomerase; F3H, flavanone 3 hydroxlyase; DFR, dihydroflavonol 4-reductase; LAR, leucoanthocyanidin reductase; ANR, anthocyanidin reductase; ANS, anthocyanidin synthase; FLS, flavonol synthase; UFGT, UDP-glucose flavonoid 3-o-glucosyl transferase.

Possible Homo sapiens genes, matched automatically to the figure's text: PTPRF, LYST
